Mapk11 (MGI:MGI:1338024)
Organism: Mus musculus
Type: Gene Ontology causal activity model

Annotated activities:
- Mapk11 acts causally upstream of or within regulation of cardiac muscle cell proliferation [genetic interaction: PMID 21768366]
- Mapk11 acts causally upstream of or within negative regulation of cardiac muscle cell proliferation [mutant phenotype: PMID 21768366]